FKBP-type 16 kDa peptidyl-prolyl cis-trans isomerase (fkpB, UniProt P0AEM0)

Organism: Escherichia coli K-12
EC: 5.2.1.8

Reactions it takes part in
Peptidyl-prolyl cis-trans isomerase FkpB => FKBP-type 16 kDa peptidyl-prolyl cis-trans isomerase

Function
Posttranslational modification, protein turnover, chaperones. PPIases accelerate the folding of proteins. Substrate specificity investigated with 'Suc-Ala-Xaa-Pro-Phe-4-nitroanilide' where Xaa is the amino acid tested, was found to be Phe > Leu >> Ile > Lys = Ala > Trp > His >> Gln.